UDP-glucose 6-dehydrogenase
EC 1.1.1.22
Class: Oxidoreductases > Acting on the CH-OH group of donors > With NAD+ or NADP+ as acceptor
Systematic name: UDP-alpha-D-glucose:NAD+ 6-oxidoreductase
Also called: UDP-glucose dehydrogenase; uridine diphosphoglucose dehydrogenase; UDPG dehydrogenase; UDPG:NAD oxidoreductase; UDP-alpha-D-glucose:NAD oxidoreductase; UDP-glucose:NAD+ oxidoreductase; uridine diphosphate glucose dehydrogenase; UDP-D-glucose dehydrogenase; uridine diphosphate D-glucose dehydrogenase

Reaction
  UDP-alpha-D-glucose + 2 NAD+ + H2O = UDP-alpha-D-glucuronate + 2 NADH + 2 H+

Reactions in KEGG
  UDP-glucose + H2O + 2 NAD+ <=> UDP-glucuronate + 2 NADH + 2 H+ (R00286)

Substrates
  UDP-alpha-D-glucose; NAD+; H2O

Products
  UDP-alpha-D-glucuronate; NADH; H+

Pathways
  Pentose and glucuronate interconversions (map00040)
  Ascorbate and aldarate metabolism (map00053)
  Amino sugar and nucleotide sugar metabolism (map00520)
  O-Antigen nucleotide sugar biosynthesis (map00541)
  Metabolic pathways (map01100)

Comment
  Also acts on UDP-alpha-D-2-deoxyglucose.

Orthologs
  UDPglucose 6-dehydrogenase (UGDH, ugd, K00012): human UGDH; Arabidopsis UGD1, AT3G01010, UGD2, UGD3, UDG4; E. coli ugd

History
  EC 1.1.1.22 created 1961

References
  Druzhinina TN et al. Uridine diphosphate 2-deoxyglucose. Chemical synthesis, enzymic oxidation and epimerization. Biochim Biophys Acta 381:301-7 (1975) PMID:1091296
  KALCKAR HM et al. Some properties of uridine diphosphoglucose dehydrogenase. Arch Biochem Biophys 65:2-10 (1956) PMID:13373402
  STROMINGER JL and MAPSON LW. Uridine diphosphoglucose dehydrogenase of pea seedlings. Biochem J 66:567-72 (1957) PMID:13459898
  AXELROD J et al. Enzymatic formation of uridine diphosphoglucuronic acid. J Biol Chem 224:79-90 (1957) PMID:13398389
